SynGO synapse annotation of Rasgrf2
Organism: Rattus norvegicus
Type: Gene Ontology causal activity model
Rationale: Figure 3: "RasGRF2 is present in spines. Hippocampal neurons were triple-labeled with antibodies against RasGRF2 and microtubule-associated protein 2 (Map2), and with phalloidin to visualize F-actin (abbreviated R, M, and P, and color-coded in merged images). Map2 and phalloidin primarily labels dendrites and spines, respectively. RasGRF2 staining is present in phalloidin-intense areas, indicating RasGRF2's presence in spines." Authors checked that their stainings did not yield signal from RasGRF1; "Because the RasGRF2 antibody we used cross-reacts with both isoforms of RasGRF (38), it was evident that RasGRF1 was not present in the cultured hippocampal neurons used for precipitation (input), although it was present in adult rat whole-brain lysate (in situ).". Experimental description: M&M: "E18 dissociated hippocampal neuron cultures were prepared from rats as previously described" antibody: RasGRF2 (7591; Santa Cruz)
Gene products: Rasgrf2

Annotated activities:
1. activity of Rasgrf2 [cell-based assay, immunodetection assay, microscopy: PMID 23940355]
   occurs in: postsynapse (part of glutamatergic synapse (part of hippocampal formation)) [PMID 23940355]